Organism: Rattus norvegicus
Source: CORUM 5.0

Subunits:
Kcna1
Kcnab3

Complex: Kcna1-Kcnab3 complex